Isopentenyl diphosphate biosynthesis via DXP pathway in Lawsonia intracellularis (strain PHE/MN1-00)

Class: Isoprenoid biosynthesis

Sub-pathway: isopentenyl diphosphate from 1-deoxy-D-xylulose 5-phosphate
Step 1 of 6: 1-deoxy-D-xylulose 5-phosphate reductoisomerase, gene dxr (LI0386), UniProt Q1MRD4, EC 1.1.1.267
  1-deoxy-D-xylulose 5-phosphate + NADPH + H(+) => 2-C-methyl-D-erythritol 4-phosphate + NADP(+) [RHEA:13717]
  Cofactors: Mg(2+), Mn(2+)
  Function: Catalyzes the NADPH-dependent rearrangement and reduction of 1-deoxy-D-xylulose-5-phosphate (DXP) to 2-C-methyl-D-erythritol 4-phosphate (MEP).
  Evidence for the pathway: by sequence model
Step 2 of 6: Bifunctional enzyme IspD/IspF, gene ispDF (LI0446), UniProt Q1MR76, EC 2.7.7.60, 4.6.1.12
  2-C-methyl-D-erythritol 4-phosphate + CTP + H(+) = 4-CDP-2-C-methyl-D-erythritol + diphosphate [RHEA:13429]
  4-CDP-2-C-methyl-D-erythritol 2-phosphate = 2-C-methyl-D-erythritol 2,4-cyclic diphosphate + CMP [RHEA:23864]
  Cofactors: a divalent metal cation
  Function: Bifunctional enzyme that catalyzes the formation of 4-diphosphocytidyl-2-C-methyl-D-erythritol from CTP and 2-C-methyl-D-erythritol 4-phosphate (MEP) (IspD), and catalyzes the conversion of 4-diphosphocytidyl-2-C-methyl-D-erythritol 2-phosphate (CDP-ME2P) to 2-C-methyl-D-erythritol 2,4-cyclodiphosphate (ME-CPP) with a corresponding release of cytidine 5-monophosphate (CMP) (IspF).
  Evidence for the pathway: by sequence model
Step 3 of 6: 4-diphosphocytidyl-2-C-methyl-D-erythritol kinase, gene ispE (LI0735), UniProt Q1MQD8, EC 2.7.1.148
  4-CDP-2-C-methyl-D-erythritol + ATP = 4-CDP-2-C-methyl-D-erythritol 2-phosphate + ADP + H(+) [RHEA:18437]
  Evidence for the pathway: by sequence model
Step 4 of 6: Bifunctional enzyme IspD/IspF, gene ispDF (LI0446), UniProt Q1MR76, EC 2.7.7.60, 4.6.1.12
  2-C-methyl-D-erythritol 4-phosphate + CTP + H(+) = 4-CDP-2-C-methyl-D-erythritol + diphosphate [RHEA:13429]
  4-CDP-2-C-methyl-D-erythritol 2-phosphate = 2-C-methyl-D-erythritol 2,4-cyclic diphosphate + CMP [RHEA:23864]
  Cofactors: a divalent metal cation
  Function: Bifunctional enzyme that catalyzes the formation of 4-diphosphocytidyl-2-C-methyl-D-erythritol from CTP and 2-C-methyl-D-erythritol 4-phosphate (MEP) (IspD), and catalyzes the conversion of 4-diphosphocytidyl-2-C-methyl-D-erythritol 2-phosphate (CDP-ME2P) to 2-C-methyl-D-erythritol 2,4-cyclodiphosphate (ME-CPP) with a corresponding release of cytidine 5-monophosphate (CMP) (IspF).
  Evidence for the pathway: by sequence model
Step 5 of 6: 4-hydroxy-3-methylbut-2-en-1-yl diphosphate synthase (flavodoxin), gene ispG (LI0024), UniProt Q1MSE5, EC 1.17.7.3
  (2E)-4-hydroxy-3-methylbut-2-enyl diphosphate + oxidized [flavodoxin] + H2O + 2 H(+) = 2-C-methyl-D-erythritol 2,4-cyclic diphosphate + reduced [flavodoxin] [RHEA:43604]
  Cofactors: [4Fe-4S] cluster
  Evidence for the pathway: by sequence model
